Organism: Homo sapiens
Source: DisGeNet, disease

Members (7):
ALDH5A1, GLRA1, GNAL, KMT2B, PRKRA, THAP1, TOR1A

Category: Dystonia, Primary